Regulon: MalR regulon
Species: Staphylococcus saprophyticus subsp. saprophyticus ATCC 15305
Database: RegPrecise 3
Biological process: Maltose utilization; Maltodextrin utilization
Effector: Maltose
Regulator family: LacI
Regulator locus tag: SSP1245
Regulog: MalR - Staphylococcaceae
Regulator type: Transcription factor
Regulation mode: repressor
Size: 2 genes in 1 operons
Method: comparative genomics reconstruction; positions are relative to the first gene's start codon

Regulated operons:
Operon malR-malA
  Site: TCGCGCAAACGTTTGCACAA at -106 (score 6.4)
  malR (SSP1245): Maltose operon transcriptional repressor MalR, LacI family
  malA (SSP1246): Alpha-glucosidase (EC 3.2.1.20)
